Methacholine Chloride
Homo sapiens, Comparative Toxicogenomics Database, MeSH D016210

Methacholine Chloride results in increased expression of protein:
- FCER2, IL1RN (PMID 15801332)

Methacholine Chloride results in increased activity of protein:
- TRPC3 (PMID 16522635)

Interactions in context:
- 3-((3-trifluoromethyl)phenyl)-5-((3-carboxyphenyl)methylene)-2-thioxo-4-thiazolidinone inhibits the reaction [Methacholine Chloride promotes the reaction [CFTR protein results in increased export of Chlorides]] (PMID 20675434)
- Methacholine Chloride promotes the reaction [CFTR protein results in increased export of Chlorides] (PMID 20675434)

Effects on cell and tissue processes:
- Methacholine Chloride results in increased vasodilation, in Forearm, Blood Vessels (PMID 11299228)
